METTL3 regulates cell proliferation
METTL3 plays multiple functions in biological processes. Shuiping Liu, et al. Am J Cancer Res. 2020;10(6):1631-1646. PMC7339281, F2

METTL3 regulates cell proliferation. METTL3 promotes the proliferation of tumor cells by targeting SEC62, LEF1, ATAD2, Wnt/β-catenin, AFF4/MYC, and EGFR/AKT signaling pathways. METTL3 promotes cell proliferation by modulating miRNA221/222 maturation via DGCR8. METTL3 regulates cell proliferation by regulating miRNAs, such as miR-4299, miR-600, miR-33a and Let-7g. METTL3 decreases tumor cell proliferation by inhibiting the p-p38/p-ERK pathway.

Text mining of the figure suggests these Homo sapiens genes: MIR600, METTL3, MIR4299, EGFR, IGF2BP1, AFF4, MYC, CTNNB1, LEF1, ATAD2, PTEN, DGCR8
